UDP-D-galactose + nLc5Cer <=> UDP + nLc6Cer
KEGG reaction R06033

## Equation
UDP-D-galactose + nLc5Cer <=> UDP + nLc6Cer

## Pathways
* Glycosphingolipid biosynthesis - lacto and neolacto series (map00601)
* Metabolic pathways (map01100)

## Enzymes
* (EC 2.4.1.-)

## Orthologs
* beta-1,4-galactosyltransferase 1 (B4GALT1, K07966): human B4GALT1
* beta-1,4-galactosyltransferase 3 (B4GALT3, K07968): human B4GALT3
* beta-1,4-galactosyltransferase 4 (B4GALT4, K07969): human B4GALT4
